Pathway figure: NUDT2 Disruption Elevates Diadenosine Tetraphosphate (Ap4A) and Down-Regulates Immune Response and Cancer Promotion Genes
Paper: NUDT2 Disruption Elevates Diadenosine Tetraphosphate (Ap4A) and Down-Regulates Immune Response and Cancer Promotion Genes. Andrew S. Marriott, et al. PLoS One. 2016;11(5):e0154674. PMC4856261, Fig 4
Candidate Homo sapiens genes, from OCR of the figure and alias matching: IFNG, TYK2, JAK1, PTPN2, SOCS1, STAT1, STAT2, BCL2, BAX, PSMB8, OAS1, IFITM2, IFITM1, IRF1, TAP1, IFITM3

Caption: Down-regulated genes are in green, up-regulated genes in red. Color intensity corresponds to the fold change; bold borders highlight genes with >2-fold change in expression. Lines correspond to physical interactions and arrows to functional relationships between proteins. Solid lines and arrows imply direct relationships and dotted lines and arrows imply indirect relationships. Functional relationships include post-translational modifications, transcription regulation, proteolysis or co-expression. Flat arrowheads indicate inhibition.
